Kinetic measurements of one enzymatic reaction
Balaenoptera physalus: pancreatic ribonuclease (EC 4.6.1.18). Source: A comparative study of several pancreatic ribonucleases: cleavage of dinucleoside phosphates and nucleoside cyclic phosphates (PMID 5724562).
  - forward direction; tissue pancreas; rate law Michaelis-Menten; pH 7; concentration(Uridine monophosphate-guanosine) 0.0004 to 0.002 M, Km(Uridine monophosphate-guanosine) 0.00093 M, Vmax 57 mol/s
  - forward direction; tissue pancreas; rate law Michaelis-Menten; pH 7; Vmax 57 mol/s, concentration(Uridine monophosphate-guanosine) 0.0004 to 0.002 M, Km(Uridine monophosphate-guanosine) 0.00104 M
Bos taurus: pancreatic ribonuclease (EC 4.6.1.18), RNASE1 (P61823). Source: A comparative study of several pancreatic ribonucleases: cleavage of dinucleoside phosphates and nucleoside cyclic phosphates (PMID 5724562).
  - forward direction; tissue pancreas; rate law Michaelis-Menten; pH 7; Vmax 29.33 mol/s, Km(Uridine monophosphate-guanosine) 0.00065 M, concentration(Uridine monophosphate-guanosine) 0.0004 to 0.002 M
Equus caballus: pancreatic ribonuclease (EC 4.6.1.18), RNASE1 (P00674). Source: A comparative study of several pancreatic ribonucleases: cleavage of dinucleoside phosphates and nucleoside cyclic phosphates (PMID 5724562).
  - forward direction; tissue pancreas; rate law Michaelis-Menten; pH 7; Km(Uridine monophosphate-guanosine) 0.00049 M, Vmax 15.75 mol/s, concentration(Uridine monophosphate-guanosine) 0.0004 to 0.002 M
  - forward direction; tissue pancreas; rate law Michaelis-Menten; pH 7; Km(Uridine monophosphate-guanosine) 0.00055 M, Vmax 21.33 mol/s, concentration(Uridine monophosphate-guanosine) 0.0004 to 0.002 M
Sus scrofa: pancreatic ribonuclease (EC 4.6.1.18), RNASE1 (P00671). Source: A comparative study of several pancreatic ribonucleases: cleavage of dinucleoside phosphates and nucleoside cyclic phosphates (PMID 5724562).
  - forward direction; tissue pancreas; rate law Michaelis-Menten; pH 7; Vmax 9.75 mol/s, concentration(Uridine monophosphate-guanosine) 0.0004 to 0.002 M, Km(Uridine monophosphate-guanosine) 0.00049 M

Reaction: H2O + Uridine monophosphate-guanosine <-> Uridine 3'-phosphate + Guanosine (SABIO-RK)
MetaNetX Reaction: MNXR130230